Automatic matches of the figure's words to Homo sapiens gene names (unchecked): VEGFA, ARNT, VEGFC, VEGFB, HIF1A, AHR, PGF, MAPK8IP3, VEGFD, VHL

Caption: The aryl hydrocarbon receptor nuclear translocator. (A) ARNT interconnects the HIF and AhR pathway. Under sufficient oxygen supply (normoxia), HIF-1α is hydroxylated at two conserved proline residues within its oxygen-dependent degradation domain (ODD) by prolylhydroxylase domain (PHD) enzymes. This posttranslational modification is recognized by the von Hippel-Lindau (VHL) tumor suppressor protein leading to ubiquitination and proteasomal degradation of HIF-1α. Asparaginyl hydroxylation residue within the C-terminal transactivation domain (TAD) of HIF-1α catalyzed by factor inhibiting HIF (FIH) prevents the recruitment of cofactors required for target gene expression. Hypoxia inhibits both PHD and FIH, thus leading to HIF-1α accumulation and nuclear translocation. Heterodimerization of HIF-1α and ARNT is mediated by PAS domains. Subsequently, the HIF-1α/ARNT complex (HIF-1) initiates target gene expression in conjunction with cofactors (that is, CBP/p300; not shown) (). By contrast, the AhR pathway is activated by environmental pollutants (for example, dioxin exposure), leading to nuclear translocation of AhR. Subsequently, AhR/ARNT complexes initiate the expression of target genes such as monooxygenases (). ARNT is regarded as constitutively expressed but can be upregulated in response to hypoxia in a cell-specific manner (dotted arrow; see text for details). HRE, hypoxia responsive element; NPC, nuclear pore complex; VEGF, vascular endothelial growth factor; XRE, xenobiotic responsive element. (B) Proposed concept of hypoxia-dependent upregulation of ARNT and associated research questions.
Paper: Hypoxia-Inducible Aryl Hydrocarbon Receptor Nuclear Translocator (ARNT) (HIF-1β): Is It a Rare Exception?. Markus Mandl, et al. Mol Med. 2014;20(1):215-220. PMC4069271, F1a
Pathway figure: Hypoxia-Inducible Aryl Hydrocarbon Receptor Nuclear Translocator (ARNT) (HIF-1B): Is It a Rare Exception?
